Organism: Homo sapiens
Source: DIANA-TarBase

Experimentally supported targets (470):
NEMP1, LRGUK, TTC17, STK40, EML1, SLC16A3, SKIL, NARF, NIPA1, RGS17, RBMS1, SPATA2, CASP8AP2, RPUSD3, RRM2, STK4, TMEM132B, LRBA, BRAF, RANBP2, EHMT1, SLC35D2, LEPROTL1, P4HA2, PRDM5,
VEZT, SIK1, RNFT1, ATP13A3, HAS2, PNKD, TSPAN14, PEDS1-UBE2V1, FBXO11, MAP3K2, PCDHAC2, SLC31A1, FAR1, ELK4, SERTAD2, WDR81, HMGCS1, FBXL14, CUL2, ZFHX4, UAP1, PTGS2, KLHL24, SLCO5A1, RFTN1,
HSP90B1, ERCC6, COL1A1, NCKAP5L, LRP1, ZNF587, FHIP2A, RBM19, GPATCH8, EPG5, IKZF2, GARS1, ABCA2, OXA1L, AKR1A1, ITSN2, DLGAP4, CCDC71L, MAP2K4, CTD-2368P22.1, ZNF644, ALOX5, CLCN5, ZFHX2, IL6R,
CRY2, CNOT11, FNIP2, FUCA1, EIF2AK1, GNS, ELL2, DPH3, RNF167, RIMOC1, CLDN12, RDX, FBXO6, CELSR3, ZNF792, FOXP1, BRWD1, TBC1D9, SHLD2, PSMB2, GGA3, UBE2D3, TRAPPC1, ARID3A, CTSA,
CTPS2, KLHL42, KLF10, ANP32E, RNF217, B4GALT5, PDS5A, DPF2, GMFB, ERRFI1, BACH1, HOOK1, DUSP5, CNTRL, NR4A1, MAML3, TAB3, CBL, TSC22D2, SLC37A4, CDV3, IGDCC4, GOLT1B, AEN, CCND2,
USP10, QARS1, RALY, DUSP10, MTMR12, MOB1B, PPP4C, RUFY3, CEP290, GPR85, HIPK2, BBX, INPP5F, ZBTB32, EIF2AK4, PKD1, STARD13, HOXA9, DICER1, RBMS2, PLEKHA8, TALDO1, DDHD1, PATL1, ZSWIM6,
ATP6V1C1, PARP1, FSTL1, TBX3, ATG9A, EIF3D, ZNF451, ZNF691, SEMA4C, GXYLT1, EDEM3, MED19, CPD, XKR7, C6orf62, CD80, SLC4A5, B4GAT1, HS3ST3B1, TMPRSS2, MYCBP, MYCBP2, DST, SP1, SNRNP200,
TSC22D3, PDE4DIP, ITGAV, MYO5A, PEX11B, KHSRP, SOBP, CBX5, UBE2K, MLLT10, KPNA2, TNFSF15, COIL, FAM13A, WDR37, PHLDB2, RHOBTB3, GPR137C, YOD1, NUP155, DUSP2, MCM3AP, SOX5, CNKSR3, VPS54,
FNDC3A, FANCM, IGF1R, DROSHA, KMT2B, IGF2BP2, KDM6A, KMT2D, COPB2, IRS2, JUNB, TRIM32, PRDM2, EIF4EBP2, HIF1AN, FARP2, XPO1, ARHGAP28, SFSWAP, OXSR1, GLB1, SENP5, TGFBR3, TGIF1, CYC1,
TET3, SLC29A1, ADAM9, SYNCRIP, RNF111, GTF2A1, CPEB4, LCOR, IFITM10, RICTOR, ILRUN, SLC41A2, IGF2BP1, FBN1, KIF5C, ZFHX3, FAM43A, PLEC, GLRX5, MUC16, ZNF121, FZD3, GPHN, H2AZ2, UBR2,
AP3M1, RPAP1, ZBTB5, KDM6B, BLNK, PPP1CA, JAK1, TAF5L, PLAGL1, HOMER2, SLC43A3, PPP2CA, COL4A2, ATP6V1G1, FIGN, STX3, LARP1, MIB1, NHLRC3, PRDM4, HAPSTR1, TIA1, MTMR9, JAM3, RNF44,
NCOR2, GPD2, KIF2A, COQ10B, DOT1L, TENT2, CLUH, XPR1, ATP2A2, TPR, SLC30A7, DYNC1H1, ZNF516, CREB3L2, CDKN1A, PLCB4, IFI44L, ACTR3, USP47, FADS3, PLD3, CNOT1, DIP2B, SMARCC1, RBPJ,
TMPO, LPGAT1, CCND1, S100PBP, NCOR1, CNOT7, RBFOX2, H1-10, CHD9, SYNJ2, LAMC3, POLR3D, TNFRSF11A, SF3B1, DUSP4, CRYBG3, SLC5A6, CYTH3, SERINC3, BDP1, MTUS2, PXT1, CXXC5, ABT1, RIMKLA,
WIPI1, ALDOA, MSH6, DHTKD1, DDX6, REV3L, PIGM, EYA3, BPTF, BMP5, INSR, RBPMS, ABCF1, ENSG00000255103, MYO1E, NUP58, NAP1L1, TAB2, ZDHHC6, MAP3K1, MTMR14, BIRC3, GEMIN4, TNFAIP1, NT5C2,
ZNF589, TGOLN2, MEAK7, GATM, TTLL11, MELTF, GPR63, BRMS1L, PCM1, ANKRD52, EIF4E2, STAMBP, OSGEPL1, CCL7, TPP2, ATP8B3, NXF1, DCP2, NLK, TRIM25, ARID1B, ZNF473, CCNJ, PBX3, RTKN,
MDM4, TSPYL1, PTPN14, GNG5, MARS2, HMGA2, ANKRD46, RAB3GAP2, HTT, WASF2, NUP153, MIEF1, MED6, SH3TC1, SMC1A, RAB11FIP2, CLASP1, PRKAA1, NFAT5, ZFR, API5, PIEZO2, ACVR1C, WDR48, SLC19A2,
HIVEP2, UBE2G2, IRGQ, ZNF852, GGA2, TRRAP, SRGN, ATG16L1, RAP1GDS1, SEC16A, ABCC8, PRKAB2, PFKFB3, THBS1, MAPK6, MAGI2, DAXX, TNFSF9, ACBD5, ZNF217, PDCD4, PCGF3, TNFSF10, PCDHB16, UBASH3B,
MAVS, CALU, YAP1, NNT, NBEAL2, MOB1A, MED12, TRIB1, PRKDC, FCHO2, SYT16, PARD3, CHST3, PDPR, SERPINH1, DNASE1, YTHDC2, PTPN6, FZD2, PHF19, LDB2, ARHGEF7, FLII, FAM222B, RTRAF,
HUWE1, ETS1, LRIG3, WSB1, SOCS7, STAT3, NDUFV3, PPP2R5D, NCOA6, CKAP4, MBTPS2, TSC1, ZFYVE26, TTI1, CDK13, MED13L, RC3H2, SERPINA3, PRMT2IP, VPS13C

microRNA: hsa-miR-98-5p
